# (Kdo)3
KEGG glycan G02607

[Properties]
Mass: 678.6
Composition: (Kdo)3

[Cross-references]
CCSD
GlyTouCan: G10036ES
JCGGDB: JCGG-STR029713
